Organism: Homo sapiens

Receptors in cell-cell communication lists:
- BMPR2 (Bone morphogenetic protein receptor type-2): listed by Baccin 2019 (via LIANA), CellTalkDB, ConnectomeDB2025, HPMR (via LIANA), LRdb, NicheNet v1, NicheNet v2, OmniPath ligrecextra, Pavlicev 2017, Qiao 2014, Ramilowski 2015, connectomeDB2020, iTALK; secreted ligand; literature supported; stimulation; PMID 15621726, 12419820, 22294741, 35643319, 16446785, 23331499
- ACVR2A (Activin receptor type-2A): listed by Baccin 2019 (via LIANA), CellTalkDB, Cellinker (via LIANA), ConnectomeDB2025, LIANA consensus, NicheNet v1, NicheNet v2, OmniPath ligrecextra, Pavlicev 2017, Ramilowski 2015, connectomeDB2020, iTALK; secreted ligand; literature supported; PMID 26198319, 2419820, 12419820, 27252362
- BMPR1A (Bone morphogenetic protein receptor type-1A): listed by Baccin 2019 (via LIANA), CellTalkDB, ConnectomeDB2025, LIANA consensus, LRdb, NicheNet v1, NicheNet v2, OmniPath ligrecextra, Pavlicev 2017, Ramilowski 2015, connectomeDB2020, iTALK; secreted ligand; literature supported; PMID 24140593, 15621726, 2419820, 12419820
- BMPR1B (Bone morphogenetic protein receptor type-1B): listed by Baccin 2019 (via LIANA), CellTalkDB, ConnectomeDB2025, LRdb, NicheNet v1, NicheNet v2, OmniPath ligrecextra, Pavlicev 2017, Qiao 2014, Ramilowski 2015, connectomeDB2020, iTALK; secreted ligand; literature supported; stimulation; PMID 15621726, 12044914, 12419820, 22294741
- BMPR1B+BMPR2: listed by CellChatDB (via LIANA), CellChatDB v2, CellPhoneDB (via LIANA), CellPhoneDB v5, Cellinker (via LIANA), ICELLNET (via LIANA), ICELLNET v2, LIANA consensus, OmniPath ligrecextra; BMP signalling; secreted signaling; KEGG: hsa04350; Signaling by BMP; ligand-receptor; Cytokine: TGF; stimulation; PMID 26893264, 22710174, 12419820, 17878607, 26003656, 27252362
- ACVR1 (Activin receptor type-1): listed by ConnectomeDB2025, NicheNet v1, NicheNet v2, OmniPath ligrecextra, Pavlicev 2017, Ramilowski 2015, iTALK; putative; PMID 12419820
- ACVR2B (Activin receptor type-2B): listed by Cellinker (via LIANA), NicheNet v1, NicheNet v2, OmniPath ligrecextra, Pavlicev 2017, Ramilowski 2015, iTALK; putative; PMID 27252362
- TGFBR1 (TGF-beta receptor type-1): listed by Cellinker (via LIANA), LIANA consensus, NicheNet v2
- ACTR2 (Actin-related protein 2): listed by LIANA consensus

Ligand: BMP15
Protein name: Bone morphogenetic protein 15